The canonical Notch signaling pathway
Does Notch play a tumor suppressor role across diverse squamous cell carcinomas?. Min Zhang, et al. Cancer Med. 2016 Aug;5(8):2048-2060. PMC4884632, F1

The canonical Notch signaling pathway. The interaction between Notch and its ligands from neighboring cells results in two successive cleavage event: cleavage at site S2 by ADAM protease and subsequent intramembranous cleavage at S3 by γ‐secretase complex. This ligand‐dependent activation process generates Notch intracellular domain (NICD). In the nucleus, NICD forms the transcription activation complex with transcription factor CSL and transcriptional coactivator such as MAML1, initiating the transcription of target genes.

Text mining of the figure suggests these Homo sapiens genes: NOTCH1, NOTCH2, NOTCH3, NOTCH4, RAB27A, RAMAC, CCDC26, ANK1, ANKH, MAML1, CSHL1, RBPJ, SMPX
